EC 1.14.14.174: geranylhydroquinone 3''-hydroxylase

Reaction catalysed:
- (2E)-geranylhydroquinone + reduced [NADPH--hemoprotein reductase] + O2 = (2Z)-3''-hydroxygeranylhydroquinone + oxidized [NADPH--hemoprotein reductase] + H2O + H(+)
Other names: CYP76B74; GHQ 3''-hydroxylase
Comments:
- A cytochrome P450 (heme-thiolate) protein found in plants, where it is part of the biosynthesis pathway of the red naphthoquinone pigment shikonin.
- Formerly EC 1.14.13.116.
Class: Oxidoreductases (EC 1.-.-.-) > Acting on paired donors, with incorporation or reduction of molecular oxygen. The oxygen incorporated need not be derived from O2 (EC 1.14.-.-) > With reduced flavin or flavoprotein as one donor, and incorporation of one atom of oxygen (EC 1.14.14.-)
Rhea reactions: (2E)-geranylhydroquinone + reduced [NADPH--hemoprotein reductase] + O2 = (2Z)-3''-hydroxygeranylhydroquinone + oxidized [NADPH--hemoprotein reductase] + H2O + H(+) (RHEA:28146)
Cofactors recorded on its proteins: heme (1)

Swiss-Prot proteins (1 in 1 organisms):
- Arnebia euchroma (Pink arnebia) (Lithospermum euchromon): CYP76B74 (A0A3Q9R4N5)
